Compound: Phalaenopsine T
KEGG compound C10361

## Properties
  Formula: C20H27NO5
  Exact mass: 361.1889
  Mol weight: 361.43

## Classification
  Phytochemical compounds > Alkaloids > Alkaloids derived from ornithine > Pyrrolizidine alkaloids

## Cross-references
  CAS: 23412-97-7
  PubChem: 12547
  ChEBI: 8039
  KNApSAcK: C00002106
  J-GLOBAL: J16.259K
